Possible Homo sapiens genes, matched automatically to the figure's text: TLR4, MYD88, PIK3CA, PIK3R1, MTOR

Caption: Regulatory mechanism of lncRNA 220. Upon LPS treatment, the TLR4-MyD88 dependent pathway functions as the primary downstream regulatory pathway. The TLR4 receptors situated on the Kupffer cell membranes transmit signals to the nucleus via phosphorylated MyD88, thereby promoting the transcription of 220. A minor proportion of 220 is transported through the nuclear pores to the cytoplasm, where it complexes with 5101 to form the ceRNA complex. During inflammatory conditions, the complex is responsible for regulating the downstream PI3K/AKT/mTOR signaling pathway by modulating the levels of phosphorylated PIK3R1, AKT, and mTOR, which in turn contributes to the autophagy and apoptosis processes in Kupffer cells
Paper: LncRNA 220: A Novel Long Non-Coding RNA Regulates Autophagy and Apoptosis in Kupffer Cells via the miR-5101/PI3K/AKT/mTOR Axis in LPS-Induced Endotoxemic Liver Injury in Mice. Ying Yang, et al. Int J Mol Sci. 2023 Jul;24(13). PMC10342868, F8
Pathway figure: Regulatory mechanism of lncRNA 220
